MNXR95769: Allantoinase

Reaction: H(+) (MNXM1) + allantoate (MNXM584) = allantoin (MNXM738834) + H2O (WATER)
Mass and charge balanced.
EC numbers: 3.5.2.5 (allantoinase)

The same reaction in each source database:
- BiGG ALLTN (Allantoinase): Allantoate + H+ = Allantoin + H2O H2O
- BiGG ATNAH ((S)(+)-allantoin amidohydrolase): Allantoate = H2O H2O + H+ + Allantoin
- Rhea 30819: allantoin + H2O = allantoate + H(+)
- SABIO-RK 218: H2O + Allantoin = Allantoate
- ModelSEED rxn01748 (Allantoin amidohydrolase; (S)(+)-allantoin amidohydrolase; ALLANTOINASE-RXN; R02424; allantoinase; allantoinase, reversible reaction): H2O + Allantoin = H+ + Allantoate
- ModelSEED rxn30607 (ALLANTOINASE-RXN; (S)(+)-allantoin amidohydrolase; Allantoin amidohydrolase; allantoinase; allantoinase, reversible reaction; reac_174): H2O + Allantoin = H+ + Allantoate
- ModelSEED rxn35435 ((S)(+)-allantoin amidohydrolase; ALLANTOINASE-RXN; Allantoin amidohydrolase; R_ATNAH; allantoinase; allantoinase, reversible reaction): H2O + Allantoin = H+ + Allantoate
- VMH ALLTN: Water + Allantoin => h + allantoate
- VMH RE2813C: Water + Allantoin => h + allantoate
